Organism: Homo sapiens
Source: miRTarBase
Content: experimentally tested microRNA to target interactions; genes are those of the organism named

Repressed targets with strong evidence (3):
- CYP1B1 (cytochrome P450 family 1 subfamily B member 1): Luciferase reporter assay, qRT-PCR, Western blot; PMID 27495872
- ALDH1A3 (aldehyde dehydrogenase 1 family member A3): ELISA, Immunohistochemistry, qRT-PCR, Western blot; PMID 25969992
- MYB (MYB proto-oncogene, transcription factor): Luciferase reporter assay, Western blotting (site UUAUUAGGUAAUGGAAUUGUAGCC//GGUGUACUUACUGCCUUGUAGCA); PMID 35096852

Weak evidence from HITS-CLIP, PMID 19536157 (2):
ARHGAP40 GLUD2

Weak evidence from HITS-CLIP, PMID 23313552 (4):
- FBXL18 (F-box and leucine rich repeat protein 18)
- LDLR (low density lipoprotein receptor)
- CEMIP2 (cell migration inducing hyaluronidase 2)
- BRWD1 (bromodomain and WD repeat domain containing 1)

Weak evidence from HITS-CLIP, PMID 23824327 (5):
- SERPINH1 (serpin family H member 1)
- SLC10A7 (solute carrier family 10 member 7)
- ZFP1 (ZFP1 zinc finger protein)
- RASSF9 (Ras association domain family member 9)
- DERL2 (derlin 2)

Weak evidence from PAR-CLIP, PMID 20371350 (14):
CDC27, CDK6, CPSF6, EXOC8, HMGB2, LYN, MIDN, PAIP2, PNRC2, SHLD2, SRSF2, TFAP2A, TMCC1, ZNF805

Weak evidence from PAR-CLIP, PMID 21572407 (13):
- AGO2 (argonaute RISC catalytic component 2)
- PDIK1L (PDLIM1 interacting kinase 1 like)
- C19orf12 (chromosome 19 open reading frame 12)
- PTBP3 (polypyrimidine tract binding protein 3)
- TMEM245 (transmembrane protein 245)
- RNPS1 (RNA binding protein with serine rich domain 1)
- ZNF275 (zinc finger protein 275)
- TSPAN13 (tetraspanin 13)
- CANX (calnexin)
- SNX4 (sorting nexin 4)
- FICD (FIC domain protein adenylyltransferase)
- CSTF2T (cleavage stimulation factor subunit 2 tau variant)
- PAFAH1B2 (platelet activating factor acetylhydrolase 1b catalytic subunit 2)

Weak evidence from PAR-CLIP, PMID 22012620 (11):
- EXO5 (exonuclease 5)
- GALNT3 (polypeptide N-acetylgalactosaminyltransferase 3)
- GPR85 (G protein-coupled receptor 85)
- HMBOX1 (homeobox containing 1)
- LRATD2 (LRAT domain containing 2)
- SLC25A36 (solute carrier family 25 member 36)
- STMP1 (short transmembrane mitochondrial protein 1)
- USP51 (ubiquitin specific peptidase 51)
- VANGL1 (VANGL planar cell polarity protein 1)
- ZBTB37 (zinc finger and BTB domain containing 37)
- ZBTB5 (zinc finger and BTB domain containing 5)

Weak evidence from PAR-CLIP, PMID 23446348 (10):
- BCL2L11 (BCL2 like 11)
- CLXN (calaxin)
- IFNGR1 (interferon gamma receptor 1)
- MRGBP (MRG domain binding protein)
- MYLIP (myosin regulatory light chain interacting protein)
- PPP1R14C (protein phosphatase 1 regulatory inhibitor subunit 14C)
- PPP2R2A (protein phosphatase 2 regulatory subunit Balpha)
- STN1 (STN1 subunit of CST complex)
- UBA6 (ubiquitin like modifier activating enzyme 6)
- ZNF652 (zinc finger protein 652)

Weak evidence from PAR-CLIP, PMID 23592263 (13):
KPNA2, SLC19A3, EFNA1, DYRK3, FOS, CIAPIN1, RIMOC1, DDX6, ARL6IP1, CDKN1B, SLC30A1, NUFIP2, UBN2

Weak evidence from PAR-CLIP, PMID 23708386 (1):
RAD9B

Weak evidence from PAR-CLIP, PMID 26701625 (6):
KLHL8 DNAJB14 RNF4 EIF2S3 KLHDC10 GPR107

Weak evidence from PAR-CLIP, PMID 27292025 (3):
- B3GALNT2 (beta-1,3-N-acetylgalactosaminyltransferase 2)
- CLDN12 (claudin 12)
- DMPK (DM1 protein kinase)

microRNA: hsa-miR-187-5p
